Organism: Homo sapiens

Receptors in cell-cell communication lists:
- [this ligand]+CNGB1: listed by Cellinker (via LIANA)

Ligand: CNGA4
Protein name: Cyclic nucleotide-gated channel alpha-4